Pathway figure: Two pathways from gp130 to hypertrophic gene expression
Paper: Cytokines and their receptors in cardiovascular diseases — role of gp130 signalling pathway in cardiac myocyte growth and maintenance. K Yamauchi-Takihara, et al. Int J Exp Pathol. 2000 Feb;81(1):1-16. PMC2517789, Figure 2
Possible Homo sapiens genes, matched automatically to the figure's text: LIF, LIFR, STAT1, STAT3

Caption: Two pathways from gp130 to hypertrophic gene expression. Heterodimerization of gp130 and LIFR activates the STAT pathway as well as the MAPK cascade.
